Pathway figure: Model depicting the role of Morusin in Akt/Beta-catenin and Akt/p21Cip1/WAF1 p27Kip1 pathway of CCSCs
Paper: Morusin inhibits the growth of human colorectal cancer HCT116-derived sphere-forming cells via the inactivation of Akt pathway. Yuqi Zhou, et al. Int J Mol Med. 2021 Apr;47(4):51. PMC7891835, F7
Automatic matches of the figure's words to Homo sapiens gene names (unchecked): AKT2, AKT3, AKT1, CTNNB1, MYC, NANOG, POU5F1

Caption: Model depicting the role of Morusin in Akt/β-catenin and Akt/p21Cip1/WAF1 p27Kip1 pathway of CCSCs. CCSCs, colorectal cancer stem cells.
